AMP biosynthesis via de novo pathway in Azoarcus olearius

Class: Purine metabolism

Sub-pathway: AMP from IMP
Step 1 of 2: Adenylosuccinate synthetase, gene purA (azo0938), UniProt A1K400, EC 6.3.4.4
  IMP + L-aspartate + GTP = N(6)-(1,2-dicarboxyethyl)-AMP + GDP + phosphate + 2 H(+) [RHEA:15753]
  Cofactors: Mg(2+)
  Location: Cytoplasm
  Evidence for the pathway: by sequence model
